Relations of Homo sapiens FOXC1 in PhosphoSitePlus, through Pathway Commons

FOXC1 has its phosphorylation controlled by CDK2 [PMID 18847512, 24719451, 25159151]; MAPK14 [PMID 16492674, 18212344, 18669648, 18691976, 19413330, 21659604 and 13 more].